A drug

Efficacy
- Antifungal, Scabicide

Interactions
- Drug interaction

This drug is Pine tar (JAN).
KEGG drug D04807

Classification
- Risk category of Japanese OTC drugs > Third-class OTC drugs > Inorganic and organic chemicals > Pine tar

Cross-references
- CAS: 8011-48-1
- PubChem: 17398176
